iCN718: Fatty acid metabolism        (octadecenoic acid; c18:1)
Organism: Acinetobacter baumannii AYE
1 reaction and 24 genes.

1. OCTEDECACID
   ATP C10H12N5O13P3 + 9 Coenzyme A + 8 Flavin adenine dinucleotide oxidized + 8 Nicotinamide adenine dinucleotide + Octadecenoic acid -> 9 Acetyl-CoA + AMP C10H12N5O7P + 8 Flavin adenine dinucleotide reduced + 8 Nicotinamide adenine dinucleotide - reduced + Diphosphate  (cytosol)
   Genes: (ABAYE_RS13165 or ABAYE_RS18250) and ABAYE_RS06170 and (ABAYE_RS02695 or ABAYE_RS06455 or ABAYE_RS13170) and (ABAYE_RS07455 or ABAYE_RS12385 or ABAYE_RS17245) and (ABAYE_RS02955 or ABAYE_RS05085 or ABAYE_RS10550 or ABAYE_RS11580 or ABAYE_RS11650 or ABAYE_RS11685 or ABAYE_RS11945 or ABAYE_RS11950 or ABAYE_RS13155 or ABAYE_RS14225 or ABAYE_RS15890 or ABAYE_RS17245 or ABAYE_RS18685 or ABAYE_RS18690) and ABAYE_RS15425 and ABAYE_RS17250